propanamide (cpd27812) in ModelSEED biochemistry

formula C3H7NO, charge 0, mass 73.0; SMILES CCC(N)=O; InChIKey QLNJFJADRCOGBJ-UHFFFAOYSA-N

Synonyms: PROPIONAMIDE; Propanimidic acid; Propionic acid amide; Propionic amide; Propionimidic acid; Propylamide; n-propionic amide; propanimidic acid

MetaCyc PROPIONAMIDE; ChEBI 45422

Consumed in:
- propanamide <=> H2O + propionitrile (rxn41578)
- H2O + propanamide => NH3 + Propionate (rxn46126)